References for The Pore-forming Amphidinol (Amphidinol) Family (TC 1.D.65)

Morsy, N., K. Konoki, T. Houdai, N. Matsumori, T. Oishi, M. Murata, and S. Aimoto. (2008). Roles of integral protein in membrane permeabilization by amphidinols. Biochim. Biophys. Acta. 1778: 1453-1459.